MNXR121259: guanosine-5'-diphospho-5'-[DNA] diphosphatase

Reaction: GMP + a 5'-phospho-[DNA] + 2 H(+) = guaosine-5'-diphospho-5'-[DNA] + H2O
Mass and charge balanced.
Compounds:
- GMP (MNXM1101285; chebi:58115), C10H12N5O8P, charge -2, SMILES NC1=NC2=C(N=CN2[C@@H]2O[C@H](COP(=O)([O-])[O-])[C@@H](O)[C@H]2O)C(=O)N1
- a 5'-phospho-[DNA] (MNXM14929; metacycM:5-Phospho-DNA), C5H7O9P2*2, charge -3, SMILES [*]OP(=O)([O-])O[C@H]1C[C@H]([*])O[C@@H]1COP(=O)([O-])[O-]
- H(+) (MNXM1; mnx:PROTON), H, charge 1, SMILES [H+]
- guaosine-5'-diphospho-5'-[DNA] (MNXM163710; metacycM:G-5-prime-PP-5-prime-DNA), C15H19N5O16P3*2, charge -3, SMILES [*]OP(=O)([O-])O[C@H]1C[C@H]([*])O[C@@H]1COP(=O)([O-])OP(=O)([O-])OC[C@H]1O[C@@H](N2C=NC3=C2N=C(N)NC3=O)[C@H](O)[C@@H]1O
- H2O (WATER; mnx:WATER), H2O, charge 0, SMILES [H]O[H]
EC numbers: 3.6.1.70 (guanosine-5'-diphospho-5'-[DNA] diphosphatase)

The same reaction in each source database:
- MetaCyc RXN-17915: guaosine-5'-diphospho-5'-[DNA] + H2O => GMP + a 5'-phospho-[DNA] + 2 H+
